Pathway figure: Βeta-TRCP in regulating the Wnt signaling
Paper: SCFβ-TRCP E3 ubiquitin ligase targets the tumor suppressor ZNRF3 for ubiquitination and degradation. Yanpeng Ci, et al. Protein Cell. 2018 Oct;9(10):879-889. PMC6160385, F5
Automatic matches of the figure's words to Homo sapiens gene names (unchecked): LGR4, LGR5, ZNRF3, CTNNB1, APC, BTRCP1, SKP1, MYC, CD44, LEF1, TCF3, LRP6, LRP5

Caption: Proposed models for the context-dependent roles of β-TRCP in regulating the Wnt signaling. (A) Under Wnt off conditions, β-TRCP formed a degradation complex to recognize and degrade CKIα/GSK3-mediated phosphorylated form of β-catenin, to repress β-catenin targeted genes, and maintain Wnt in silent status. (B) Under Wnt on conditions, the activated FZD/LRP5/6 receptor destructs β-catenin degradation complex and releases β-catenin downstream targeted genes. Simultaneously, as a feedback regulator of Wnt pathway, ZNRF3 degrades FZD to alleviate Wnt signal. Meantime, β-TRCP1 could promote the degradation of CKI-mediated phosphorylated form of ZNRF3, to sustain the Wnt pathway
